tryptophan oxidase StaO
KEGG ortholog K20075
Symbol: staO
EC: 1.4.3.-

[Reactions catalysed]
- L-Tryptophan + Oxygen <=> IPA imine + Hydrogen peroxide (R11119)

[Pathways]
- Staurosporine biosynthesis (map00404)
- Metabolic pathways (map01100)
- Biosynthesis of secondary metabolites (map01110)

[Modules]
- Staurosporine biosynthesis, tryptophan => staurosporine (M00805)

[Cross-references]
- COG: COG1231

[References]
- Kameya M et al. Selective tryptophan determination using tryptophan oxidases involved in bis-indole antibiotic biosynthesis. Anal Biochem 438:124-32 (2013) doi:10.1016/j.ab.2013.03.024
